Irani2015 - Genome-scale metabolic model of P.pastoris N-glycosylation (BioModels BIOMD0000001096): Sulfur metabolism
Organism: Komagataella pastoris
7 reactions and 5 genes.

reaction | equation | compartment | EC | gene rule | PMID
ATP:sulfate adenylyltransferase | ATP_C10H16N5O13P3 + Sulfate_H2O4S -> Diphosphate_H4O7P2 + Adenylyl sulfate_C10H14N5O10PS | cytosol | - | PAS_chr1-4_0253 | -
ATP:adenylylsulfate 3'-phosphotransferase | ATP_C10H16N5O13P3 + Adenylyl sulfate_C10H14N5O10PS -> ADP_C10H15N5O10P2 + 3'-Phosphoadenylyl sulfate_C10H15N5O13P2S | cytosol | - | PAS_chr3_0667 | -
adenosine 3',5'-bisphosphate,sulfite:oxidized-thioredoxin oxidoreductase (3'-phosphoadenosine-5'-phosphosulfate -forming) | Thioredoxin_C10H14N4O4S2R4 + 3'-Phosphoadenylyl sulfate_C10H15N5O13P2S -> Sulfite_H2SO3 + Thioredoxin disulfide_C10H12N4O4S2R4 + Adenosine 3',5'-bisphosphate_C10H15N5O10P2 | cytosol | - | - | -
hydrogen-sulfide:NADP+ oxidoreductase | 3 H+_H + 3 NADPH_C21H30N7O17P3 + Sulfite_H2SO3 -> 3 H2O_H2O + 3 NADP+_C21H28N7O17P3 + Hydrogen sulfide_H2S | cytosol | - | (PAS_chr4_0369) or (PAS_chr3_1084) | -
Adenosine 3',5'-bisphosphate 3'-phosphohydrolase | H2O_H2O + Adenosine 3',5'-bisphosphate_C10H15N5O10P2 -> Orthophosphate_H3O4P + AMP_C10H14N5O7P | cytosol | - | PAS_chr2-1_0547 | -
3'-Phospho-5'-adenylyl sulfate 3'-phosphohydrolase | H2O_H2O + 3'-Phosphoadenylyl sulfate_C10H15N5O13P2S -> Orthophosphate_H3O4P + Adenylyl sulfate_C10H14N5O10PS | cytosol | - | PAS_chr2-1_0547 | -
Hydrogen-sulfide:ferredoxin oxidoreductase | 6 H+_H + Sulfite_H2SO3 + 6 Reduced ferredoxin -> 3 H2O_H2O + Hydrogen sulfide_H2S + 6 Oxidized ferredoxin | cytosol | - | - | -

Genes: PAS_chr4_0369, PAS_chr3_1084, PAS_chr3_0667, PAS_chr1-4_0253, PAS_chr2-1_0547